Pathway figure: Skin immune response in dermatophytosis
Paper: Skin Immunity to Dermatophytes: From Experimental Infection Models to Human Disease. Verónica L. Burstein, et al. Front Immunol. 2020;11:605644. PMC7738607, F2
Automatic matches of the figure's words to Homo sapiens gene names (unchecked): TNF, IL17RA, EGFR, EGF, IL23R, SYK, CARD9, NLRP3, STAT3, IL1B, CXCL1, CXCL8, IFNG
Automatic matches of the figure's words to Mus musculus gene names (unchecked): Tnf, Il17ra, Egfr, Egf, Il23r, Syk, Card9, Nlrp3, Apk, Stat3, Cxcl1, Ifng

Caption: Model of skin immune response in dermatophytosis. Dermatophyte fungi invade the stratum corneum and release proteases (P) that degrade keratin for fungal growth and facilitate tissue invasion. Extracellular vesicles (EV) loaded with fungal virulence factors might be also released during infection. Host recognition of dermatophytes is mainly through CLR and TLR on myeloid cells and keratinocytes. The adapter protein CARD9 is a key molecule in fungal sensing that signals downstream various CLR and mediates cross-signaling of other innate receptors (TLR and NLR). Keratinocytes (KC) sense fungal hyphae and consequently release: 1) antimicrobial peptides (AMP; including cathelicidin and β-defensin) that are effector molecules promoting fungal clearance, 2) proinflammatory mediators (IL-6, CXCL8, TNF) that further stimulate inflammation and neutrophil recruitment or 3) immunosuppressive proteins, such as TSG-6, particularly in human infections with anthropophilic dermatophytes. Also, IL-6, IL-17, and IL-22 further stimulate KC activation. Neutrophils recognize fungi and trigger the intracellular activation of MAPK and NFκB pathways leading to proinflammatory cytokines/chemokines release that also enhance KC activation, recruit more inflammatory leukocytes and, probably, promote IL-17 producing-lymphocytes through IL-23 release. Neutrophils also secrete reactive oxygen species (ROS) and neutrophil extracellular traps (NETs) that kill dermatophytes. The role of macrophages has not been directly evaluated during skin infections but these cells might also kill dermatophytes by IFN-γ-induced ROS and nitric oxide (NO) production or even resolve inflammation through phagocytosis of apoptotic neutrophils with production of anti-inflammatory cytokines (e.g.: IL-10). As for adaptive immunity, Langerhans cells (LC) are located in the epidermis and sense dermatophytes, migrate to skin draining lymph nodes and promote Th17 differentiation (ref. 51). Whereas in the dermis, different subsets of dendritic cells (DC) are probably involved in sensing fungal molecules and producing cytokines that drive IL-17- or IFN-γ- mediated immunity. IL-17A produced by adaptive Th17 cells and innate lymphocytes (γδT or ILC) boosts KC activation/proliferation and inhibits superficial fungal growth. Upon binding to IL-17RA/IL-17RC in KC, IL-17A activates Act1-TRAF6-NFkB/MAPK or STAT-3 intracellular pathways and induce cytokines/chemokines and AMP production. Furthermore, the IL-17/IL-17RA pathway transactivates epidermal growth factor receptor (EGFR) which promotes KC proliferation. During mild superficial experimental infection with M. canis, type 17 immunity restricts both fungal growth and an exacerbated type 1 (IFN-γ mediated) inflammation (ref. 51). Conversely, IFN-γ mediated-response suppresses cytokines related to the IL-17 pathway leading to an increased fungal burden. During T. benhamiae experimental infection both Th1 and Th17 phenotypes are induced and control the cutaneous mycoses (ref. 120). Dotted lines and question marks refer to mechanisms not directly demonstrated in the context of skin dermatophytosis. CARD9 signaling might be involved in various skin cells populations of the antifungal defense. KC, keratinocyte; LC, Langerhans cell; DC, dendritic cell; Ne, neutrophil; ILC, innate lymphoid cell; Mø, macrophages; sdLN, skin draining lymph node; CLR, C-type lectin receptor; TLR, Toll-like receptor; NLR, nucleotide-binding oligomerization domain (NOD)-like receptor; IL-17RA/IL-17RC, interleukin 17 receptor A/C; TCR, T cell receptor; MHC, major histocompatibility complex; AMP, antimicrobial peptides; ROS, reactive oxygen species; NO, nitric oxide; NETs, neutrophil extracellular traps; P, proteases; EV, extracellular vesicles.
